Protein complexes predicted from mass spectrometry experiments, hu.MAP 3.0, confidence level 4 of 6 (1 is the highest)
Organism: Homo sapiens

Complex 09008.1: YIF1B, RABL3, TMEM43
Complex 09009.1: HSPE1, MAP1A, NOXO1
Complex 09010.1: LDHA, LDHB, LDHC, ACADM, LDHAL6A
Complex 09011.1: GPX1, DUSP3, RNF170
Complex 09012.1: MUSK, SUSD2, ADAM30
Complex 09013.1: CEP290, CCP110, OFD1, PCNT, CEP43, PCM1, CSPP1, KIAA0753, CCDC14, C2CD3, CEP78, CCDC18, CEP350, TTLL5, CEP68, MCM10, MIB1, CEP57L1, SPICE1, PIBF1, TBC1D31, CEP95, CCDC138, CEP20, CCDC77, LRRCC1, CEP295, CEP72, WRAP73, CEP131, SSX2IP, CCDC61
Complex 09014.1: ADSL, TKFC, MYLK4
Complex 09016.1: MAT2A, MAT1A, SARS2, MAT2B
Complex 09017.1: TTBK1, TTBK2, MAPRE3
Complex 09018.1: SYCE3, PEX11B, CENPE, CAMSAP2, PKN1, KIZ, MAP3K15, KIFC3
Complex 09019.1: STIM1, MSMO1, CERS5, TMEM87A, CERS4
Complex 09020.1: VASP, ZYX, ENAH, WBP2
Complex 09021.1: USP37, CUEDC2, FZR1
Complex 09022.1: MTX2, IMMT, MTX3, APOOL, CRACR2B, CARD19, SLC2A8, TRAK1, SAMM50
Complex 09023.1: DDX5, DDX17
Complex 09024.1: NONO, DDX42, PSPC1, ORC6
Complex 09025.1: PM20D1, KCNJ15, NT5C1A
Complex 09026.1: LORICRIN, THAP4
Complex 09027.1: LARGE1, PLAUR
Complex 09028.1: RAB29, RAB18
Complex 09029.1: GOLGA8A, SCGB2A1, GJB5, SCGB1D1, PRR4, HBM, CCDC148, PMEPA1
Complex 09030.1: PIR, C2orf68, SMG6, GNE
Complex 09031.1: TERT, TNRC18, KDM1A, SIN3B, ZNF217, SAP30, PDGFRB, ARID4A, KDM5A, FOXK1, FOXK2, HDAC1, ZMYM3, GSE1, RBBP7, ARID4B, BRMS1L, PWWP2B, MIDEAS, EMSY, TGIF2LX, CCDC71, RCOR2, GATAD1, ZNF516, RREB1, HDAC2, PHF21A, PWWP2A, TRERF1, PHF12, SIN3A, ZSCAN5A, TGIF2, SAP130, DNTTIP1, ING2, SUDS3, SAP30L, BRMS1, SINHCAF, HMG20B, BAHCC1, RCOR3, RERE, ZMYM2, ING1, RCOR1, CASP8AP2
Complex 09032.1: ZNF682, ZNF718, ZNF333
Complex 09033.1: COBLL1, RBMXL3, PACSIN1, PACSIN3, PACSIN2
Complex 09034.1: ACVR2A, RNF149
Complex 09035.1: CFAP410, TEKT4, ODAD4, NEK1
Complex 09036.1: FBXW4, VBP1, PFDN5, WSB2, PFDN2
Complex 09037.1: UBE2D1, UBE2D3, UBE2D2, RNF10, UBE2E3, RNF25, OTUB1, UBE2E2, UBE2D4
Complex 09038.1: RFPL4A, FAM90A26, BRD4, BRD2, BRD3, RFPL4B, FAM90A1, KDM5B
Complex 09039.1: CSPG5, COLEC12
Complex 09040.1: TEAD1, VGLL4, TEAD4, TEAD2
Complex 09041.1: VIRMA, CBLL1, SPEN
Complex 09042.1: XPO1, XPOT, CIAO1, IPO13, UMPS, EDNRB, BSG, ARL1, MSH6, SLC25A1, CSE1L, PRKDC, UBE3C, TRIP13, TTC27, CAND1, NUP93, GCN1, NUP205, MMS19, FANCD2, UNC45A, FANCI, ATXN10, CIAO2B, TELO2
Complex 09043.1: PDPN, EVA1A, SLC38A7
Complex 09044.1: CST6, IQUB, AIFM2
Complex 09045.1: SDHA, SDHAF4, SDHAF3, SDHAF2, MOCS1
Complex 09046.1: ADNP, ZNF644, ZNF581
Complex 09047.1: ANGEL2, LSM14A, PRMT1, PRMT8
Complex 09048.1: P04908, P62805, P68431, H3-7, MMS22L, UBR7
